TUB2 (SGD:S000001857)
Organism: Saccharomyces cerevisiae S288C
Type: Gene Ontology causal activity model

Annotated activities:
- TUB2 acts in mitotic spindle assembly [PMID 7806575]
- TUB2 acts in mitotic spindle elongation [PMID 12181356]
- TUB2 acts in cytoplasmic microtubule organization [PMID 12181356]
Other statements:
- TUB2 (located in microtubule) [PMID 15469986]
- TUB2 (part of tubulin complex) [PMID 9488492]